MNXR179459: RXN-4602

Reaction: (Z)-phenylacetaldehyde oxime (MNXM1108059) + CO2 (MNXM13) + NADP(+) (MNXM5) = O2 (MNXM735438) + NADPH (MNXM738702) + L-phenylalanine (MNXM741664)
Not balanced or not checked.
Compounds:
- (Z)-phenylacetaldehyde oxime (MNXM1108059; chebi:50723), C8H9NO, charge 0, SMILES O/N=C\CC1=CC=CC=C1
- CO2 (MNXM13; chebi:16526), CO2, charge 0, SMILES O=C=O
- NADP(+) (MNXM5; chebi:58349), C21H25N7O17P3, charge -3, SMILES NC(=O)C1=CC=C[N+]([C@@H]2O[C@H](COP(=O)([O-])OP(=O)([O-])OC[C@H]3O[C@@H](N4C=NC5=C4N=CN=C5N)[C@H](OP(=O)([O-])[O-])[C@@H]3O)[C@@H](O)[C@H]2O)=C1
- O2 (MNXM735438; chebi:15379), O2, charge 0, SMILES O=O
- NADPH (MNXM738702; chebi:57783), C21H26N7O17P3, charge -4, SMILES NC(=O)C1=CN([C@@H]2O[C@H](COP(=O)([O-])OP(=O)([O-])OC[C@H]3O[C@@H](N4C=NC5=C4N=CN=C5N)[C@H](OP(=O)([O-])[O-])[C@@H]3O)[C@@H](O)[C@H]2O)C=CC1
- L-phenylalanine (MNXM741664; chebi:58095), C9H11NO2, charge 0, SMILES [NH3+][C@@H](CC1=CC=CC=C1)C(=O)[O-]

The same reaction in each source database:
- ModelSEED rxn30843 (RXN-4602; reac_774): NADPH + O2 + L-Phenylalanine = NADP + CO2 + (Z)-Phenylacetaldehyde oxime
